Organism: Mus musculus
Assembly: Heterodimer

Components:
1. Magohb (Protein mago nashi homolog 2, UniProt Q9CQL1), 1 copy
2. Rbm8a (RNA-binding protein 8A, UniProt Q9CWZ3), 1 copy

Evidence: biological system reconstruction evidence based on orthology evidence used in manual assertion (ECO:0005544)
References: PMID 12781131, PMID 21289489, PMID 23115303

Complex: Exon junction subcomplex Magohb-Y14
Complex Portal accession: CPX-681
Also called: MGN2-RBM8A complex; Y14-Magohb complex; Magohb-Y14 complex

Component of the exon-junction complex (EJC, CPX-635) that is formed in the nucleus and exported to the cytoplasm as part of the mature messenger ribonucleoprotein particle. Binding of the EJC key regulator Pym1 (Q8CHP5) to Magohb-Y14 in the cytoplasm triggers disassembly of the EJC. Magohb-Y14 complex remains bound in the same position on the spliced mRNA and requires translation of the mRNA for removal. When interacting with Pym1, associates with mRNA-degradation factors, including the mRNA-decapping complex and exoribonucleases and may play a role in preventing mRNA degradation during mRNA biogenesis. This complex itself does not bind RNA. Binding to Ipo13 (Q8K0C1) leads to import back into the nucleus prior to reassembly of the EJC.

Properties: The conserved RNA binding surface of Y14 is entirely occluded by the helical face of Magohb in the complex.

Gene Ontology: exon-exon junction subcomplex mago-y14 (GO:1990501); regulation of mRNA processing (GO:0050684); mRNA binding (GO:0003729); cytosol (GO:0005829); nucleus (GO:0005634)